Disease: Filippi syndrome
KEGG disease H01857
Also called: Syndactyly type 1 with microcephaly and intellectual disability
Category: Congenital malformation

Filippi syndrome is a rare autosomal-recessive disorder characterized by mild to severe mental retardation, syndactyly of the fingers and toes, microcephaly, pre and postnatal growth retardation, and unusual facies. Syndactyly of hands and feet seems to be the hallmark of the syndrome; 3-4 finger syndactyly being the most common. The facial appearance, including prominent nasal bridge with hypoplastic alae nasi, is similar in all patients. It has been shown that loss-of-function mutations in CKAP2L are a major cause of Filippi syndrome.

Genes
- CKAP2L (cytoskeleton associated protein 2 like)

Classification
- Human diseases in ICD-11 classification > 20 Developmental anomalies > Multiple developmental anomalies or syndromes > LD2F  Syndromes with multiple structural anomalies, without predominant body system involvement

Cross-references
- ICD-11: LD2F.Y
- MeSH: C538152
- OMIM: 272440

References
- Filippi G. Unusual facial appearance, microcephaly, growth and mental retardation, and syndactyly. A new syndrome? Am J Med Genet 22:821-4 (1985) PMID:4073130
- Goyal L et al. Filippi Syndrome: Report of a Rare Case. J Clin Diagn Res 9:SD01-3 (2015) doi:10.7860/JCDR/2015/14550.6945
- Hussain MS et al. Mutations in CKAP2L, the human homolog of the mouse Radmis gene, cause Filippi syndrome. Am J Hum Genet 95:622-32 (2014) doi:10.1016/j.ajhg.2014.10.008
- Battaglia A et al. Filippi syndrome: further clinical characterization. Am J Med Genet A 146A:1848-52 (2008) doi:10.1002/ajmg.a.32400
